The Bacterial Microcompartment Shell/Pore-forming Protein-2 (BMC-SP2) Family (TC 1.S.2)
============================================================

Transporter Classification Database family. Class 1: Channels/Pores; subclass 1.S: . 7 transport systems.

1.S.2.1.1  The pore-forming shell protein, EutL, of 219 aas, of the bacterial ethanolamine-utilizing (ethanolamine ammonialyase )microcompartment (BMC) (Takenoya et al. 2010). The crystal structure has been described (Sagermann et al. 2009). It allows E. coli to use thanolamine as the sole source for carbon and nitrogen. The crystal structure of this shell protein at 2.2-Å resolution was determined. It is the largest representative of this BMC's shell proteins. In the crystal, EutL forms a trimer that exhibits a hexagonally shaped tile structure. The tiles arrange into a tightly packed 2D array that resembles the proteinaceous membrane of the intact BMC. In contrast to other BMC shell proteins, which have only 1 pore per tile, EutL exhibits 3 pores per tile, thereby significantly increasing the overall porosity of this protein membrane. Each of the individual pores is lined with negatively charged residues and aromatic residues that are proposed to facilitate passive transport of specific solutes. The characteristic shape of the hexagonal tile, which is also found in the microcompartments of carbon-fixating bacteria, may present an inherent and fundamental building unit that may provide a general explanation for the formation of differently sized microcompartments (Sagermann et al. 2009). Ethanolamine, the substrate of the Eut microcompartment, acts as a negative allosteric regulator of EutL pore opening (Thompson et al. 2015). Specifically, a series of X-ray crystal structures of EutL from Clostridium perfringens, along with equilibrium binding studies, revealed that ethanolamine binds to EutL at a site that exists in the closed-pore conformation and which is incompatible with opening of the large pore for cofactor transport. The allosteric mechanism proposed is consistent with the cofactor requirements of the Eut microcompartment, leading to a new model for EutL function (Thompson et al. 2015).
Example: EutL of E. coli
Substrates: ethanolamine
Protein: eutL (P76541) - Bacterial microcompartment shell protein EutL - Escherichia coli (strain K12)
Structures: 3GFH, 3I82, 3I87, 3MPV

1.S.2.1.2  PduB shell protein of 270 aas of a propanediol utilization polyhedral body
Example: PduB of Salmonella paratyphi C
Protein: C0Q1N6 - Propanediol utilization: polyhedral bodies - Salmonella paratyphi C (strain RKS4594) - 1 TMS

1.S.2.1.3  Trimeric bacterial microcompartment shell protein of 230 aas. The protein hydropathy plot shows 5 peaks moderate hydrophobicity that may be TMSs. Two bacterial microcompartment shell proteins [EtuA (ethanol utilization shell protein A) and EtuB] are encoded in the genome clustered with the genes for ethanol utilization. The function of the bacterial microcompartment is to facilitate fermentation by sequestering the enzymes, substrates and intermediates. Recent structural studies of bacterial microcompartment proteins have revealed both hexamers and pentamers that assemble to generate the pseudo-icosahedral bacterial microcompartment shell. Some of these shell proteins have pores on their symmetry axes. Heldt et al. 2009 reported the structure of the trimeric bacterial microcompartment protein EtuB, which has a tandem structural repeat within the subunit and pseudo-hexagonal symmetry. The pores in the EtuB trimer are within the subunits rather than between symmetry related subunits. The evolutionary advantage of this is that it releases the pore from the rotational symmetry constraint allowing more precise control of the fluxes of asymmetric molecules, such as ethanol, across the pore. EtuA was modeled suggesting that the two proteins have the potential to interact to generate the casing for a metabolosome (Heldt et al. 2009).
Example: EutB of Clostridium kluyveri
Substrates: ethanol
Protein: 3IO0_A - A Chain A, EtuB protein - Clostridium kluyveri DSM 555 - 1 TMS

1.S.2.1.4  
Substrates: ethanolamine
Protein: eutL (Q8XLZ0) - Bacterial microcompartment shell protein EutL - Clostridium perfringens (strain 13 / Type A)

1.S.2.2.1  Uncharacterized DUF692 domain-containing protein of 286 aas with a moderately hydrophobic profile, and with possibly 4 moderately hydrophobic peaks in the C-terminal half of the protein. It is not known if this is a shell protein, but it appears to be destantly related to some of them (e.g., the protein listed under TC# 1.S.2.1.1).
Example: UP of Nocardia grenadensis
Protein: WP_063040943.1 - DUF692 domain-containing protein - Nocardia grenadensis

1.S.2.3.1  PduU shell protein of 116 aas. The hydropathy plot indicates two moderately hydrophobic peaks that may not be sufficiently hydrophobic to pass through the membrane. The Pdu microcompartment is a proteinaceous, subcellular structure that serves as an organelle for the metabolism of 1,2-propanediol in Salmonella enterica (Crowley et al. 2008). It encapsulates several related enzymes within a shell composed of a few thousand protein subunits. Structural studies on the carboxysome, a related microcompartment involved in CO2 fixation, have concluded that the major shell proteins from that microcompartment form hexamers that pack into layers comprising the facets of the shell. The crystal structure of PduU was determined. Though PduU is a hexamer like other characterized shell proteins, it has undergone a circular permutation leading to dramatic differences in the hexamer pore. In view of the hypothesis that microcompartment metabolites diffuse across the outer shell through these pores, the unique structure of PduU suggests the possibility of a special functional role (Crowley et al. 2008).
Example: PduU of Salmonella enterica (typhimurium)
Substrates: propane-1,2-diol
Protein: AAD39019.1 - Salmonella enterica

1.S.2.3.2  The BMC-H or CutR: BMC shell protein of 116 aas. Sutter et al. 2019 have engineered a synthetic protein that consists of a tandem duplication of BMC-H connected by a short linker. The synthetic protein forms cyclic trimers that self-assemble to form a smaller (25 nm) icosahedral shell with gaps at the pentamer positions. When coexpressed in vivo with the pentamer fused to an affinity tag, complete icosahedral shells could be purified (Sutter et al. 2019). It is a minor shell protein of the choline degradation-specific bacterial microcompartment (BMC). Proteins such as this one with circularly permuted BMC domains may play a key role in conferring heterogeneity and flexibility in this BMC.
Example: CutR of Streptococcus intermedius SK54
Protein: A0A0E2IV13.1 - Length: - Streptococcus intermedius SK54 = ATCC 27335